Organism: Homo sapiens
Type: enzyme
EC: 2.7.11.22
Location: Cytoplasm
General function: Involved in protein kinase activity
Specific function: ATP + a protein = ADP + a phosphoprotein
Domains: Pkinase (PF00069)

Associated metabolites:
Adenosine triphosphate; ADP

Gene Ontology:
Function: protein serine/threonine kinase activity; protein kinase activity; atp binding; adenyl ribonucleotide binding; adenyl nucleotide binding; purine nucleoside binding; kinase activity; binding; catalytic activity; transferase activity; transferase activity, transferring phosphorus-containing groups; nucleoside binding
Process: cellular metabolic process; phosphorus metabolic process; phosphate metabolic process; metabolic process; phosphorylation; protein amino acid phosphorylation

References:
PMID 15489334, PMID 17344846

Protein: Cyclin-dependent kinase-like 3 (gene CDKL3, UniProt Q8IVW4, HMDBP09517, locus 5q31); also called Serine/threonine-protein kinase NKIAMRE